sd-wild-type.ode (SBML model, repository matthiaskoenig/sbmlutils)

XPP model
This model was converted from XPP ode format to SBML using sbmlutils-0.1.5a6.
############################# # SYSTEM DEFINING EQUATIONS # ############################# v' = 1000. * V_DOT(v,n,k_so,k_ex,h) n' = 1000. * N_DOT(v,n,k_so,k_ex) k_so' = 1000. * K_SO_DOT(v,n,k_so,k_ex) k_ex' = 1000. * K_EX_DOT(v,n,k_so,k_ex) h' = 1000. * H_DOT(v,h)
###################### # INITIAL CONDITIONS # ######################
# PHYSIOLOGICAL ############### # par KBATH=4 # init v=-68.019025 # init n=0.064944565 # init k_so=130.99026 # init k_ex=3.9992148
# TONIC FIRING ############## # par KBATH=7 # init v=-56.844971 # init n=0.14995722 # init k_so=136.81308 # init k_ex=6.9882756
# SEIZURE-LIKE ##############
# kbath: #KBATH=4+20*heav(t-10)*heav(50-t) #par IAPP=0 #par MAX_PUMP=5.2471672
# iapp: #IAPP=50*heav(t-10)*heav(17-t) #par KBATH=4.01 #par MAX_PUMP=5.2471672
# pump: par t1=10 par t2=23.60 par t3=28.60 stim(arg)=heav(t1-arg)*(1-((1-0.2)/t1)*arg)+ 0.2*heav(arg-(t1+0.000001))*heav(t2-arg) + heav(arg-(t2+0.000001))*heav(t3-arg)*(0.2+(1-0.2)/(t3-t2)*(arg-t2))+heav(arg-(t3+0.000001)) MAX_PUMP(t)=5.2471672*stim(t) par KBATH=4.0 par IAPP=0
init v=-67.971672 init n=0.065193631 init k_so=131.07088 init k_ex=4.0102115 init h=0.69483376
# TONIC FIRING ############## # par KBATH=12 # init v=-5.8720033538E+01 # init n=1.3065201430E-01 # init k_so=1.3504571762E+02 # init k_ex=1.1993252621E+01
# PERIODIC SD ############# # par KBATH=17 # init v=-93.984886 # init n=0.0063529861 # init k_so=117.70079 # init k_ex=5.4777171
par F_DIFF=0.05
########## # GATING # ########## ALPHA_N(v) = 0.01 * (v + 34.0) / (1.0 - exp(-0.1 * (v + 34.0))) BETA_N(v) = 0.125 * exp(-(v + 44.0) / 80.0) ALPHA_M(v) = 0.1 * (v + 30.0) / (1.0 - exp(-0.1 * (v + 30.0))) BETA_M(v) = 4.0 * exp(-(v + 55.0) / 18.0) ALPHA_H(v) = 0.07* exp( -0.05* (v+44)) BETA_H(v) = 1.0 / (1 + exp(-0.1 * (v + 14))) M(v) = ALPHA_M(v) / (ALPHA_M(v) + BETA_M(v)) #H(n) = 1 - 1. / (1 + exp(-6.5*(n-0.35)))
###################### # ION CONCENTRATIONS # ###################### par VOL_SO=2.16 par VOL_EX=0.72 par NA_SO_INI=27. par K_SO_INI=130.98993 par NA_EX_INI=120. #par V_INI=-68.
NA_SO(k_so) = NA_SO_INI + K_SO_INI - k_so NA_EX(k_so) = (NA_SO_INI * VOL_SO + NA_EX_INI * VOL_EX - NA_SO(k_so) * VOL_SO) / VOL_EX
##################### # NERNST POTENTIALS # ##################### EK(k_so,k_ex) = 26.64 * log(k_ex/k_so) ENA(k_so) = 26.64 * log(NA_EX(k_so)/NA_SO(k_so))
############ # CURRENTS # ############ par G_NA_L=0.0175 par G_NA_G=100. par G_K_L=0.05 par G_K_G=40.
par NA_PUMP=25 par K_PUMP=5.5
I_NA_L(v,k_so) = G_NA_L * (v - ENA(k_so)) I_NA_G(v,n,k_so,h) = G_NA_G * M(v) * M(v) * M(v) * h * (v - ENA(k_so)) I_K_L(v,k_so,k_ex) = G_K_L * (v - EK(k_so,k_ex)) I_K_G(v,n,k_so,k_ex) = G_K_G * n * n * n * n * (v - EK(k_so,k_ex)) IPUMP(k_so,k_ex) = MAX_PUMP(t) / (1.0 + exp((NA_PUMP - NA_SO(k_so))/3.)) / (1. + exp(K_PUMP - k_ex))
I_NA(v,n,k_so,k_ex,h) = I_NA_L(v,k_so) + I_NA_G(v,n,k_so,h) + 3. * IPUMP(k_so,k_ex) I_K(v,n,k_so,k_ex) = I_K_L(v,k_so,k_ex) + I_K_G(v,n,k_so,k_ex) - 2. * IPUMP(k_so,k_ex) #I_NA_gl(v,n,k_so,k_ex,h) = I_NA_L(v,k_so) + I_NA_G(v,n,k_so,h) #I_K_gl(v,n,k_so,k_ex) = I_K_L(v,k_so,k_ex) + I_K_G(v,n,k_so,k_ex) JDIFF(k_ex) = F_DIFF * 4. / 3. * (KBATH - k_ex) / 1000.
################## # RATE FUNCTIONS # ################## par PHI=3 par C=1 par CONV=9.55589e-05
V_DOT(v,n,k_so,k_ex,h) = -1. / C * (I_NA(v,n,k_so,k_ex,h) + I_K(v,n,k_so,k_ex)-IAPP) N_DOT(v,n,k_so,k_ex) = PHI * (ALPHA_N(v) * (1 - n) - BETA_N(v) * n) K_SO_DOT(v,n,k_so,k_ex) = -1. / VOL_SO * CONV * I_K(v,n,k_so,k_ex) K_EX_DOT(v,n,k_so,k_ex) = 1. / VOL_EX * CONV * I_K(v,n,k_so,k_ex) + JDIFF(k_ex) H_DOT(v,h) = PHI * (ALPHA_H(v)*(1-h) - BETA_H(v)*h)
############### # AUXILIARIES # ############### #aux _Ina_gl = I_NA_L(v,k_so) + I_NA_G(v,n,k_so,h) #aux _Ik_gl = I_K_L(v,k_so,k_ex) + I_K_G(v,n,k_so,k_ex) aux _ENA = ENA(k_so) aux _EK = EK(k_so,k_ex) aux _stim = stim(t) aux _Ip = IPUMP(k_so,k_ex)
############ # NUMERICS # ############ #@ meth=runge-kutta @ meth=cvode @ dt=1e-4,tol=1e-10,atol=1e-10 @ maxstor=1000000000, bounds=10000000 @ total=100 @ bell=0
############ # GRAPHICS # ############ @ xhi=100 @ nplot=5, yp1=v, yp2=_EK, yp3=_ENA, yp4=_stim, yp5=k_ex, ylo=-150, yhi=160 #@ nplot=4, yp1=k_so, yp2=k_ex, yp3=_NA_SO, yp4=_NA_EX, ylo=0, yhi=150
done
This file has been produced by sbmlutils.
Copyright © 2017 Matthias Koenig
Redistribution and use of any part of this model, with or without modification, are permitted provided that the following conditions are met:
Redistributions of this SBML file must retain the above copyright notice, this list of conditions and the following disclaimer.
Redistributions in a different form must reproduce the above copyright notice, this list of conditions and the following disclaimer in the documentation and/or other materials provided with the distribution.


Rules and equations
- d(v)/dt = 1000 * v_dot(v, n, k_so, k_ex, h, c, g_k_g, g_k_l, g_na_g, g_na_l, iapp, k_pump, k_so_ini, na_ex_ini, na_pump, na_so_ini, t, t1, t2, t3, vol_ex, vol_so)
- d(n)/dt = 1000 * n_dot(v, n, k_so, k_ex, phi)
- d(k_so)/dt = 1000 * k_so_dot(v, n, k_so, k_ex, conv, g_k_g, g_k_l, k_pump, k_so_ini, na_pump, na_so_ini, t, t1, t2, t3, vol_so)
- d(k_ex)/dt = 1000 * k_ex_dot(v, n, k_so, k_ex, conv, f_diff, g_k_g, g_k_l, k_pump, k_so_ini, kbath, na_pump, na_so_ini, t, t1, t2, t3, vol_ex)
- d(h)/dt = 1000 * h_dot(v, h, phi)
- _ena = ena(k_so, k_so_ini, na_ex_ini, na_so_ini, vol_ex, vol_so)
- _ek = ek(k_so, k_ex)
- _stim = stim(t, t1, t2, t3)
- _ip = ipump(k_so, k_ex, k_pump, k_so_ini, na_pump, na_so_ini, t, t1, t2, t3)
- t = time

Functions
- max(x, y) = {x if x > y; otherwise y}
- min(x, y) = {x if x < y; otherwise y}
- heav(x) = {0 if x < 0; 0.5 if x = 0; 1 if x > 0; otherwise 0}
- mod(x, y) = {x - y * ceiling(x / y) if x < 0 xor y < 0; otherwise x - y * floor(x / y)}
- stim(arg, t1, t2, t3) = heav(t1 - arg) * (1 - (1 - 0.2) / t1 * arg) + 0.2 * heav(arg - (t1 + 1e-06)) * heav(t2 - arg) + heav(arg - (t2 + 1e-06)) * heav(t3 - arg) * (0.2 + (1 - 0.2) / (t3 - t2) * (arg - t2)) + heav(arg - (t3 + 1e-06))
- max_pump(t, t1, t2, t3) = 5.24717 * stim(t, t3, t2, t1)
- alpha_n(v) = 0.01 * (v + 34) / (1 - exp((-0.1) * (v + 34)))
- beta_n(v) = 0.125 * exp((-(v + 44)) / 80)
- alpha_m(v) = 0.1 * (v + 30) / (1 - exp((-0.1) * (v + 30)))
- beta_m(v) = 4 * exp((-(v + 55)) / 18)
- alpha_h(v) = 0.07 * exp((-0.05) * (v + 44))
- beta_h(v) = 1 / (1 + exp((-0.1) * (v + 14)))
- m(v) = alpha_m(v) / (alpha_m(v) + beta_m(v))
- na_so(k_so, k_so_ini, na_so_ini) = na_so_ini + k_so_ini - k_so
- na_ex(k_so, k_so_ini, na_ex_ini, na_so_ini, vol_ex, vol_so) = (na_so_ini * vol_so + na_ex_ini * vol_ex - na_so(k_so, na_so_ini, k_so_ini) * vol_so) / vol_ex
- ek(k_so, k_ex) = 26.64 * log10(k_ex / k_so)
- ena(k_so, k_so_ini, na_ex_ini, na_so_ini, vol_ex, vol_so) = 26.64 * log10(na_ex(k_so, k_so_ini, na_ex_ini, na_so_ini, vol_ex, vol_so) / na_so(k_so, na_so_ini, k_so_ini))
- i_na_l(v, k_so, g_na_l, k_so_ini, na_ex_ini, na_so_ini, vol_ex, vol_so) = g_na_l * (v - ena(k_so, k_so_ini, na_ex_ini, na_so_ini, vol_ex, vol_so))
- i_na_g(v, n, k_so, h, g_na_g, k_so_ini, na_ex_ini, na_so_ini, vol_ex, vol_so) = g_na_g * m(v) * m(v) * m(v) * h * (v - ena(k_so, k_so_ini, na_ex_ini, na_so_ini, vol_ex, vol_so))
- i_k_l(v, k_so, k_ex, g_k_l) = g_k_l * (v - ek(k_so, k_ex))
- i_k_g(v, n, k_so, k_ex, g_k_g) = g_k_g * n * n * n * n * (v - ek(k_so, k_ex))
- ipump(k_so, k_ex, k_pump, k_so_ini, na_pump, na_so_ini, t, t1, t2, t3) = max_pump(t, t1, t2, t3) / (1 + exp((na_pump - na_so(k_so, na_so_ini, k_so_ini)) / 3)) / (1 + exp(k_pump - k_ex))
- i_na(v, n, k_so, k_ex, h, g_na_g, g_na_l, k_pump, k_so_ini, na_ex_ini, na_pump, na_so_ini, t, t1, t2, t3, vol_ex, vol_so) = i_na_l(v, k_so, g_na_l, k_so_ini, na_ex_ini, na_so_ini, vol_ex, vol_so) + i_na_g(v, n, k_so, h, g_na_g, k_so_ini, na_ex_ini, na_so_ini, vol_ex, vol_so) + 3 * ipump(k_so, k_ex, k_pump, k_so_ini, na_pump, na_so_ini, t, t1, t2, t3)
- i_k(v, n, k_so, k_ex, g_k_g, g_k_l, k_pump, k_so_ini, na_pump, na_so_ini, t, t1, t2, t3) = i_k_l(v, k_so, k_ex, g_k_l) + i_k_g(v, n, k_so, k_ex, g_k_g) - 2 * ipump(k_so, k_ex, k_pump, k_so_ini, na_pump, na_so_ini, t, t1, t2, t3)
- jdiff(k_ex, f_diff, kbath) = f_diff * 4 / 3 * (kbath - k_ex) / 1000
- v_dot(v, n, k_so, k_ex, h, c, g_k_g, g_k_l, g_na_g, g_na_l, iapp, k_pump, k_so_ini, na_ex_ini, na_pump, na_so_ini, t, t1, t2, t3, vol_ex, vol_so) = (-1) / c * (i_na(v, n, k_so, k_ex, h, g_na_g, g_na_l, k_pump, k_so_ini, na_ex_ini, na_pump, na_so_ini, t, t1, t2, t3, vol_ex, vol_so) + i_k(v, n, k_so, k_ex, g_k_g, g_k_l, k_pump, k_so_ini, na_pump, na_so_ini, t, t1, t2, t3) - iapp)
- n_dot(v, n, k_so, k_ex, phi) = phi * (alpha_n(v) * (1 - n) - beta_n(v) * n)
- k_so_dot(v, n, k_so, k_ex, conv, g_k_g, g_k_l, k_pump, k_so_ini, na_pump, na_so_ini, t, t1, t2, t3, vol_so) = (-1) / vol_so * conv * i_k(v, n, k_so, k_ex, g_k_g, g_k_l, k_pump, k_so_ini, na_pump, na_so_ini, t, t1, t2, t3)
- k_ex_dot(v, n, k_so, k_ex, conv, f_diff, g_k_g, g_k_l, k_pump, k_so_ini, kbath, na_pump, na_so_ini, t, t1, t2, t3, vol_ex) = 1 / vol_ex * conv * i_k(v, n, k_so, k_ex, g_k_g, g_k_l, k_pump, k_so_ini, na_pump, na_so_ini, t, t1, t2, t3) + jdiff(k_ex, f_diff, kbath)
- h_dot(v, h, phi) = phi * (alpha_h(v) * (1 - h) - beta_h(v) * h)

Parameters
t1 (t1 = 10) = 10; t2 (t2 = 23.60) = 23.6; t3 (t3 = 28.60) = 28.6; kbath (kbath = 4.0) = 4; iapp (iapp = 0) = 0; v (v = -67.971672) = -67.9717; n (n = 0.065193631) = 0.0651936; k_so (k_so = 131.07088) = 131.071; k_ex (k_ex = 4.0102115) = 4.01021; h (h = 0.69483376) = 0.694834; f_diff (f_diff = 0.05) = 0.05; vol_so (vol_so = 2.16) = 2.16
vol_ex (vol_ex = 0.72) = 0.72; na_so_ini (na_so_ini = 27.) = 27; k_so_ini (k_so_ini = 130.98993) = 130.99; na_ex_ini (na_ex_ini = 120.) = 120; g_na_l (g_na_l = 0.0175) = 0.0175; g_na_g (g_na_g = 100.) = 100; g_k_l (g_k_l = 0.05) = 0.05; g_k_g (g_k_g = 40.) = 40; na_pump (na_pump = 25) = 25; k_pump (k_pump = 5.5) = 5.5; phi (phi = 3) = 3; c (c = 1) = 1
conv (conv = 9.55589e-05) = 9.55589e-05